Organism: Alkalilimnicola ehrlichii (strain ATCC BAA-1101 / DSM 17681 / MLHE-1)

Member: tRNA (guanine-N(7)-)-methyltransferase, gene trmB (Mlg_0033), UniProt Q0ACP5, EC 2.1.1.33
  guanosine(46) in tRNA + S-adenosyl-L-methionine = N(7)-methylguanosine(46) in tRNA + S-adenosyl-L-homocysteine [RHEA:42708]
  Evidence for the pathway: by sequence model

Pathway: N(7)-methylguanine-tRNA biosynthesis (trna modification) in Alkalilimnicola ehrlichii (strain ATCC BAA-1101 / DSM 17681 / MLHE-1).
